Caption: In addition to increases in genomic instability that are associated with increases in DNA damage, an inadequate DNA damage response (DDR) and telomere dysfunction, dysregulation of signaling pathways, including the growth factor signaling pathway, klotho, and the nutrient sensing pathways, mammalian Target of Rapamycin (mTOR), adenosine monophosphate protein kinase (AMPK), and sirtuin-1 (SIRT-1) will induce increases in cellular senescence and the dysregulation of autophagy that contribute to increased tissue oxidative stress and inflammation that ultimately result in the age-related arterial phenotype characterized by endothelial dysfunction and arterial stiffening. (Illustration Credit: Ben Smith).
Paper: Mechanisms of Dysfunction in the Aging Vasculature and Role in Age-Related Disease. Anthony J. Donato, et al. Circ Res. 2018 Sep 14;123(7):825-848. PMC6207260, F2
Pathway figure: Hallmarks of Vascular Aging
